Organism: Escherichia coli K-12 MG1655
Source: EcoCyc 27.1

Reactions in order:
1. S-adenosyl-L-methionine + a demethylated methyl acceptor => S-adenosyl-L-homocysteine + a methylated methyl acceptor + H+ (EC 2.1.1)
   no enzyme is linked to this step in the database
2. S-adenosyl-L-homocysteine + H2O => S-ribosyl-L-homocysteine + adenine (EC 3.2.2.9)
   enzyme: S-adenosylhomocysteine nucleosidase, encoded by mtn (b0159); inhibited by formycin A, S-tubercidinylhomocysteine, carmofur (allosteric), S-formycinylhomocysteine, 5'-chloroformycin, 5'-ethylthioadenosine (competitive), 5'-n-propylthioadenosine (competitive), 5'-methylthiotubercidin, 5'-methylthioformycin; Km S-adenosyl-L-homocysteine 4.3 µM; evidence: experimental, PMID 9524204, 16101288, 20961145. Note: Purification of the enzyme reported in [PMID 3911944, 9746359] was from E. coli B.
3. S-ribosyl-L-homocysteine => L-homocysteine + autoinducer 2 (EC 4.4.1.21)
   enzyme: S-ribosylhomocysteine lyase, encoded by luxS (b2687); Km S-ribosyl-L-homocysteine 17 µM, S-ribosyl-L-homocysteine 16 µM; kcat S-ribosyl-L-homocysteine 0.38 /s; evidence: experimental, PMID 11932438, 11489131, 17014073. Note: Partial purification of the enzyme was first reported from E. coli W by [PMID 4867478].
4. autoinducer 2 => (2R,4S)-2-methyl-2,4-dihydroxydihydrofuran-3-one (spontaneous)
5. (2R,4S)-2-methyl-2,4-dihydroxydihydrofuran-3-one + H2O => (2R,4S)-2-methyl-2,3,3,4-tetrahydroxytetrahydrofuran (spontaneous)

Genes (2): mtn, luxS

This is the pathway autoinducer AI-2 biosynthesis I

Identifier: PWY-6153
Pathway class: Autoinducer Biosynthesis
Linked pathways: S-adenosyl-L-methionine -> S-adenosyl-L-methionine biosynthesis
Evidence: experimental
References: PMID 34783039, 11489131

Summary:
General Background

Cell-to-cell communication in bacteria is accomplished through the exchange of extracellular signaling molecules called autoinducers. This process, termed quorum sensing, allows bacterial populations to coordinate gene expression as a function of cell density. Many processes benefit from community cooperation, including bioluminescence, virulence factor expression, antibiotic production and biofilm development.

Cell to cell signaling through quorum sensing in bacteria occurs through three main processes LuxR-LuxI, LuxS/AI-2, and AI-3/epinephrine/norepinephrine. The LuxR-LuxI process controls signaling through autoinducer 1 (AI-1) which is an N-acyl-homoserine lactone (AHL). It was first described in Vibrio fischeri as a regulator of bioluminescence. However Escherichia coli and Salmonella typhimurium lack LuxI and do not synthesize AHLs, although the product of gene sdiA recognizes AHLs from other bacterial species. The LuxS/AI-2 process controls both intraspecies and interspecies signaling. It was first described as an extracellular signal produced by the marine bacterium Vibrio harveyi to control luciferase expression [PMID 7984107, 9990077]. In E. coli and Salmonella typhimurium AI-2 activates transcription of the lsr operon encoding an ABC transporter, the LsrB subunit of which binds AI-2 (see Autoinducer-2 ABC transporter). The AI-3/epinephrine/norepinephrine process involves recognition by gut commensals of autoinducer produced by self, other bacteria, or human hormones. In E. coli AI-3 interacts with a membrane-bound protein QseC which is part of the QseB-QseC two component system.

AI-2 production depends upon growth conditions. Factors include nutrients, pH, osmolarity, oxygen, growth rate and stress factors. However, its exact role in cell signaling is still controversial and there is evidence that its function may be metabolic [PMID 16352847, 16385049, 16321939]. A role for AI-2 in pathogenesis also remains to be established although transcriptomics studies have suggested that AI-2 may have a role in the regulation of virulence in enterohemorrhagic E. coli [PMID 18256823]. Chemotaxis to self-produced AI-2 promotes an aggregating phenotype in E. coli K-12 strain W3110 (RpoS+) grown at 37°C to mid-exponential phase and enhances curli-mediated aggregation at low temperatures (<30°C) [PMID 27687245]. AI-2 mediated autoaggregation promotes local AI-2 signaling and provides physical protection against oxidative stress [PMID 27687245]. Chemotaxis to self-produced AI-2 promotes colonization and niche segregation of E. coli strains in the mouse gut [PMID 36624229].

The E. coli AI-2 network has also been the subject of different modeling approaches [PMID 19695305, 17170762]. 

Review: Kendall, M.M. and V. Sperandio (2009) "Cell-to-Cell Signaling in Escherichia coli and Salmonella." EcoSal 5.5 

Reviews: [PMID 17869606, 16487745, 16459080, 15864263, 15908344] 

About This Pathway

One of the main bacterial autoinducers is autoinducer 2 (AI-2) which mediates the quorum sensing 2 (QS-2) system. Its biosynthesis is catalyzed by the LuxS enzyme which also participates in the SAM cycle (see S-adenosyl-L-methionine salvage I). The LuxS enzyme is found in many bacteria including E. coli and Salmonella typhimurium. Its role in AI-2 biosynthesis is suggested by the presence of the Lsr ABC transporter, the LsrB protein of which serves as the AI-2 receptor in many of these organisms [PMID 18803868] (see Autoinducer-2 ABC transporter).

The precursor of AI-2 is synthesized by the enzyme S-ribosylhomocysteine lyase, which also catalyzes a step in the SAM cycle. The enzyme converts S-ribosyl-L-homocysteine to L-homocysteine and 4,5-dihydroxy-2,3-pentanedione. Within the SAM cycle, the main product of the enzyme is L-homocysteine. In AI-2 biosynthesis 4,5-dihydroxy-2,3-pentanedione is of major importance as it appears to be nonenzymatically converted in a series of chemical modifications to the mature autoinducer.

The exact nature of the chemical transformations depends on the species. In E. coli and most pathogenic bacteria that form AI-2 the spontaneous transformations include cyclization to (2R,4S)-2-methyl-2,4-dihydroxydihydrofuran-3-one and hydration to the final autoinducer (2R,4S)-2-methyl-2,3,3,4-tetrahydroxytetrahydrofuran. This form of the autoinducer, which was first characterized from Salmonella typhimurium, was shown to be different from the form that was initially described from Vibrio harveyi (see below) and is recognized by the LsrB periplasmic binding protein [PMID 15350213].

Members of the order Vibrionales produce a different form of the autoinducer. In those organisms, 4,5-dihydroxy-2,3-pentanedione appears to form a different stereoisomer, namely (2S,4S)-2-methyl-2,4-dihydroxydihydrofuran-3-one, which hydrates to (2S,4S)-2-methyl-2,3,3,4-tetrahydroxytetrahydrofuran and forms a complex with a borate ion to form (2S,4S)-2-methyl-2,3,3,4-tetrahydroxytetrahydrofuran-borate [PMID 11823863, 18803868], (see MetaCyc pathway autoinducer AI-2 biosynthesis II (Vibrio)). The mechanism that controls which stereoisomer is formed is still not understood.
